GNG8 (guanine nucleotide binding protein (G protein), gamma 8)
Signalling relations curated in SPIKE. Organism: Homo sapiens.

Member of: G-gamma proteins (family)